TTI1 (Tel2 interacting protein 1 homolog (S. pombe))
Signalling relations curated in SPIKE. Organism: Homo sapiens.

- Member of: TTT (complex)
- Downstream: TTI1 activates (+) mTORC2 by physical interaction, acting on MTOR [Kaizuka 2010, PMID 20427287]
- Downstream: TTI1 activates (+) mTORC1 by physical interaction, acting on MTOR [Kaizuka 2010, PMID 20427287]
- Interacts with: MTOR (IP) [PMID 20427287, 20810650]; ATM (IP) [PMID 20427287, 20810650]; TELO2 (IP) [PMID 20427287, 20801936]; SMG1 (IP) [PMID 20427287, 20810650]; ATR (IP) [PMID 20427287, 20810650]; TRRAP [PMID 20427287]; PRKDC (IP) [PMID 20427287, 20810650]